GSK429286A
Type: synthetic organic

Targets:
- Rho associated coiled-coil containing protein kinase 1 [ROCK1] (inhibitor, inhibition, selective; pIC50 7.8; human; PMID 17201405)
- ribosomal protein S6 kinase A1 [RPS6KA1] (inhibitor, inhibition; pIC50 6.1; human; PMID 17201405)